Relations of Homo sapiens purine-6-thiol in HumanCyc, through Pathway Commons
The pairs below are inferred automatically from reactions and complexes. Any citations are for those, not for the pair itself.

purine-6-thiol is used to produce S-adenosyl-L-homocysteine zwitterion [PMID 10331075, 13981612, 15788214, 16267626, 24734162].
purine-6-thiol reacts with S-adenosyl-L-methionine zwitterion [PMID 8561894, 9177237, 10331075, 13981612, 15788214, 16267626 and 2 more].